Organism: Pseudomonas aeruginosa (strain ATCC 15692 / DSM 22644 / CIP 104116 / JCM 14847 / LMG 12228 / 1C / PRS 101 / PAO1)

Member: Apolipoprotein N-acyltransferase, gene lnt (PA3984), UniProt Q9ZI86, EC 2.3.1.269
  N-terminal S-1,2-diacyl-sn-glyceryl-L-cysteinyl-[lipoprotein] + a glycerophospholipid = N-acyl-S-1,2-diacyl-sn-glyceryl-L-cysteinyl-[lipoprotein] + a 2-acyl-sn-glycero-3-phospholipid + H(+) [RHEA:48228]
  Location: Cell inner membrane; Multi-pass membrane protein
  Function: Catalyzes the phospholipid dependent N-acylation of the N-terminal cysteine of apolipoprotein, the last step in lipoprotein maturation.
  Evidence for the pathway: by sequence model

Pathway: lipoprotein biosynthesis (N-acyl transfer) (protein modification) in Pseudomonas aeruginosa (strain ATCC 15692 / DSM 22644 / CIP 104116 / JCM 14847 / LMG 12228 / 1C / PRS 101 / PAO1).
